histone deacetylase complex
Organism: Saccharomyces cerevisiae S288C
Source: CYC2008 curated catalogue

Subunits:
- HDA1
- HDA2
- HDA3

Method: Affinity Capture-Western,Reconstituted Complex
References: PMID 11287668